Organism: Shewanella baltica (strain OS223)

Sub-pathway: 5-aminolevulinate from L-glutamyl-tRNA(Glu)
Step 1 of 2: Glutamyl-tRNA reductase, gene hemA (Sbal223_3547), UniProt B8E816, EC 1.2.1.70
  (S)-4-amino-5-oxopentanoate + tRNA(Glu) + NADP(+) = L-glutamyl-tRNA(Glu) + NADPH + H(+) [RHEA:12344]
  Evidence for the pathway: by sequence model
Step 2 of 2: Glutamate-1-semialdehyde 2,1-aminomutase, gene hemL (Sbal223_3153), UniProt B8EBU3, EC 5.4.3.8
  (S)-4-amino-5-oxopentanoate = 5-aminolevulinate [RHEA:14265]
  Cofactors: pyridoxal 5'-phosphate
  Location: Cytoplasm
  Evidence for the pathway: by sequence model

Sub-pathway: coproporphyrinogen-III from 5-aminolevulinate
Step 2 of 4: Porphobilinogen deaminase, gene hemC (Sbal223_3901), UniProt B8E879, EC 2.5.1.61
  4 porphobilinogen + H2O = hydroxymethylbilane + 4 NH4(+) [RHEA:13185]
  Cofactors: dipyrromethane
  Evidence for the pathway: by sequence model
Step 4 of 4: Uroporphyrinogen decarboxylase, gene hemE (Sbal223_3846), UniProt B8E642, EC 4.1.1.37
  uroporphyrinogen III + 4 H(+) = coproporphyrinogen III + 4 CO2 [RHEA:19865]
  Location: Cytoplasm
  Function: Catalyzes the decarboxylation of four acetate groups of uroporphyrinogen-III to yield coproporphyrinogen-III.
  Evidence for the pathway: by sequence model

Sub-pathway: protoporphyrinogen-IX from coproporphyrinogen-III (O2 route)
Step 1 of 1: Oxygen-dependent coproporphyrinogen-III oxidase, gene hemF (Sbal223_0037), UniProt B8E3K7, EC 1.3.3.3
  coproporphyrinogen III + O2 + 2 H(+) = protoporphyrinogen IX + 2 CO2 + 2 H2O [RHEA:18257]
  Cofactors: a divalent metal cation
  Location: Cytoplasm
  Evidence for the pathway: by sequence model

Pathway: protoporphyrin-IX biosynthesis (porphyrin-containing compound metabolism) in Shewanella baltica (strain OS223).
